(2S)-3-methylbutan-2-ol + NAD(+) = 3-methylbutan-2-one + NADH + H(+)
Rhea reaction RHEA:88147

Participants:
- (2S)-3-methylbutan-2-ol: CHEBI:747905; formula C5H12O, charge 0
- NAD(+) [NAD(1−)]: CHEBI:57540; formula C21H26N7O14P2, charge -1; SMILES NC(=O)c1ccc[n+]([C@@H]2O[C@H](COP(=O)([O-])OP(=O)([O-])OC[C@H]3O[C@@H](n4cnc5c(N)ncnc54)[C@H](O)[C@@H]3O)[C@@H](O)[C@H]2O)c1
- 3-methylbutan-2-one: CHEBI:179699; formula C5H10O, charge 0; SMILES CC(=O)C(C)C
- NADH [NADH(2−)]: CHEBI:57945; formula C21H27N7O14P2, charge -2; SMILES NC(=O)C1=CN([C@@H]2O[C@H](COP(=O)([O-])OP(=O)([O-])OC[C@H]3O[C@@H](n4cnc5c(N)ncnc54)[C@H](O)[C@@H]3O)[C@@H](O)[C@H]2O)C=CC1
- H(+) [hydron]: CHEBI:15378; formula H, charge 1; SMILES [H+]
Status: approved, chemically balanced.
Specific form of: a secondary alcohol + NAD(+) = a ketone + NADH + H(+) (RHEA:10740)

Literature: PMID:2738060
